CD5L: innate immunity interactions
Curated in InnateDB. Organism: Homo sapiens.

Complex of 103 interactors (physical association). anti bait coimmunoprecipitation, peripheral blood, PMID 22278372